Curated chemical-gene interactions, Comparative Toxicogenomics Database
Organism: Homo sapiens

Interactions in context:
- the compound inhibits the reaction [methylparaoxon results in decreased activity of ACHE protein] (PMID 17265452)
- the compound inhibits the reaction [Paraoxon results in decreased activity of ACHE protein] (PMID 16193529)

Compound: 4-(aminocarbonyl)-1-(3-(4-((E)-(hydroxyimino)methyl)pyridinium-1-yl)propyl)pyridinium dibromide (MeSH C513728)
